Organism: Bos taurus
Type: enzyme
General function: Involved in calcium-activated potassium channel activity

Associated metabolites
Potassium

Protein: Potassium intermediate/small conductance calcium-activated channel, subfamily N, member 4 (gene KCNN4, UniProt Q08D94, BMDBP02602)